Kinetic measurements of one enzymatic reaction (part 4 of 4)
Streptomyces coelicolor: laccase (EC 1.10.3.2), SCO6712 (Q9XAL8). Source: The effect of mutations near the T1 copper site on the biochemical characteristics of the small laccase from Streptomyces coelicolor A3(2) (PMID 25435502).
  - 2,2'-Azino-bis(3-ethylbenzthiazoline-6-sulfonic acid) + O2 => Oxidized 2,2'-azino-bis(3-ethylbenzthiazoline-6-sulfonic acid) + H2O; cofactor Cu2+; rate law Michaelis-Menten; recombinant; pH 4, 22 °C; kcat/Km(2,2'-Azino-bis(3-ethylbenzthiazoline-6-sulfonic acid)) 1611 ± 435 M^-1 s^-1, concentration(2,2'-Azino-bis(3-ethylbenzthiazoline-6-sulfonic acid)) 0.001 to 0.01 M, Km(2,2'-Azino-bis(3-ethylbenzthiazoline-6-sulfonic acid)) 0.005893 ± 0.00168 M, kcat 9.495 ± 1.428 s^-1
  - O2 + 2,2'-Azino-bis(3-ethylbenzthiazoline-6-sulfonic acid) => H2O + Oxidized 2,2'-azino-bis(3-ethylbenzthiazoline-6-sulfonic acid); cofactor Cu2+
  - 2,2'-Azino-bis(3-ethylbenzthiazoline-6-sulfonic acid) + O2 => Oxidized 2,2'-azino-bis(3-ethylbenzthiazoline-6-sulfonic acid) + H2O; cofactor Cu2+
Streptomyces coelicolor: laccase (EC 1.10.3.2), SCO6712 (Q9XAL8). Source: Secretory expression of recombinant small laccase from Streptomyces coelicolor A3(2) in Pichia pastoris (PMID 29203348).
  - 2,2'-Azino-bis(3-ethylbenzthiazoline-6-sulfonic acid) + O2 => Oxidized 2,2'-azino-bis(3-ethylbenzthiazoline-6-sulfonic acid) + H2O; recombinant; pH 4, 70 °C; kcat 60.6 s^-1, concentration(2,2'-Azino-bis(3-ethylbenzthiazoline-6-sulfonic acid)) 1e-05 to 0.001 M, Km(2,2'-Azino-bis(3-ethylbenzthiazoline-6-sulfonic acid)) 0.0001429 M
Streptomyces cyaneus: laccase (EC 1.10.3.2), F6L7B5. Source: Heterologous expression of a Streptomyces cyaneus laccase for biomass modification applications (PMID 28439850).
  - O2 + 2,2'-Azino-bis(3-ethylbenzthiazoline-6-sulfonic acid) => H2O + Oxidized 2,2'-azino-bis(3-ethylbenzthiazoline-6-sulfonic acid); cofactor Cu2+; recombinant; pH 5.5, 30 °C; concentration(2,2'-Azino-bis(3-ethylbenzthiazoline-6-sulfonic acid)) 5e-06 to 9.5e-05 M, concentration(unknown compound) 4e-07 M, Vmax 5e-12 ± 3.333e-12 katal, specific enz. activity 4.9e-05 ± 2.833e-06 katal g^-1, Km(2,2'-Azino-bis(3-ethylbenzthiazoline-6-sulfonic acid)) 3.35e-05 ± 2.79e-05 M, kcat 0.05773 ± 0.03107 s^-1
Streptomyces griseoflavus: laccase (EC 1.10.3.2), A0A0M4FJ81. Source: Investigations of Accessibility of T2/T3 Copper Center of Two-Domain Laccase from Streptomyces griseoflavus Ac-993 (PMID 31261802).
  - O2 + 2,2'-Azino-bis(3-ethylbenzthiazoline-6-sulfonic acid) => Oxidized 2,2'-azino-bis(3-ethylbenzthiazoline-6-sulfonic acid) + H2O; cofactor Cu2+; rate law Michaelis-Menten; recombinant; pH 4, 30 °C; kcat/Km(2,2'-Azino-bis(3-ethylbenzthiazoline-6-sulfonic acid)) 6.628e+04 M^-1 s^-1, Km(2,2'-Azino-bis(3-ethylbenzthiazoline-6-sulfonic acid)) 0.0001 ± 8e-06 M, kcat 6.6 ± 0.12 s^-1, concentration(unknown compound) 0.0007 to 0.005 mg/ml, concentration(2,2'-Azino-bis(3-ethylbenzthiazoline-6-sulfonic acid)) 0 to 0.0008 M, concentration(Cu2+) 0.001 M
  - 2,2'-Azino-bis(3-ethylbenzthiazoline-6-sulfonic acid) + O2 => H2O + Oxidized 2,2'-azino-bis(3-ethylbenzthiazoline-6-sulfonic acid); cofactor Cu2+
  - O2 + 2,2'-Azino-bis(3-ethylbenzthiazoline-6-sulfonic acid) => Oxidized 2,2'-azino-bis(3-ethylbenzthiazoline-6-sulfonic acid) + H2O; cofactor Cu2+
  - 2,2'-Azino-bis(3-ethylbenzthiazoline-6-sulfonic acid) + O2 => Oxidized 2,2'-azino-bis(3-ethylbenzthiazoline-6-sulfonic acid) + H2O; cofactor Cu2+
Streptomyces griseorubens: laccase (EC 1.10.3.2). Source: Expression and Characterization of a Recombinant Laccase with Alkalistable and Thermostable Properties from Streptomyces griseorubens JSD-1 (PMID 25820450).
  - O2 + 2,2'-Azino-bis(3-ethylbenzthiazoline-6-sulfonic acid) => Oxidized 2,2'-azino-bis(3-ethylbenzthiazoline-6-sulfonic acid) + H2O; cofactor Cu2+; rate law Michaelis-Menten; recombinant; pH 4, 22 °C; concentration(2,2'-Azino-bis(3-ethylbenzthiazoline-6-sulfonic acid)) 0 to 0.01 M, kcat 461 s^-1, concentration(unknown compound) 0.0025 M, kcat/Km(2,2'-Azino-bis(3-ethylbenzthiazoline-6-sulfonic acid)) 2.23e+04 M^-1 s^-1
Streptomyces ipomoeae: laccase (EC 1.10.3.2), silA (A3QVH2). Source: Detoxification of azo dyes by a novel pH-versatile, salt-resistant laccase from Streptomyces ipomoea (PMID 19440979).
  - 2,2'-Azino-bis(3-ethylbenzthiazoline-6-sulfonic acid) + O2 => H2O + Oxidized 2,2'-azino-bis(3-ethylbenzthiazoline-6-sulfonic acid); rate law Michaelis-Menten; recombinant; pH 5, 22 °C; Km(2,2'-Azino-bis(3-ethylbenzthiazoline-6-sulfonic acid)) 0.0004 M, Vmax 0.0001265 katal g^-1, concentration(2,2'-Azino-bis(3-ethylbenzthiazoline-6-sulfonic acid)) 0 to 0.00625 M, kcat/Km(2,2'-Azino-bis(3-ethylbenzthiazoline-6-sulfonic acid)) 2.5e+04 M^-1 s^-1, kcat 9.99 s^-1
Streptomyces sp. C1: laccase (EC 1.10.3.2), G4XJK9.
  - O2 + 2,2'-Azino-bis(3-ethylbenzthiazoline-6-sulfonic acid) => H2O + Oxidized 2,2'-azino-bis(3-ethylbenzthiazoline-6-sulfonic acid); rate law Michaelis-Menten; pH 8, 40 °C; kcat 8.45 s^-1, kcat/Km(2,2'-Azino-bis(3-ethylbenzthiazoline-6-sulfonic acid)) 1.76e+04 M^-1 s^-1, Km(2,2'-Azino-bis(3-ethylbenzthiazoline-6-sulfonic acid)) 0.00043 M, Vmax 0.0001437 M s^-1 g^-1
Streptomyces sviceus: laccase (EC 1.10.3.2), SSEG_02446 (B5HSR1).
  - 2,2'-Azino-bis(3-ethylbenzthiazoline-6-sulfonic acid) + O2 => H2O + Oxidized 2,2'-azino-bis(3-ethylbenzthiazoline-6-sulfonic acid)
  - O2 + 2,2'-Azino-bis(3-ethylbenzthiazoline-6-sulfonic acid) => Oxidized 2,2'-azino-bis(3-ethylbenzthiazoline-6-sulfonic acid) + H2O; cofactor Cu2+
Streptomyces sviceus: laccase (EC 1.10.3.2), SSEG_02446 (B5HSR1). Source: Characterization of the alkaline laccase Ssl1 from Streptomyces sviceus with unusual properties discovered by genome mining (PMID 23285009).
  - 2,2'-Azino-bis(3-ethylbenzthiazoline-6-sulfonic acid) + O2 => Oxidized 2,2'-azino-bis(3-ethylbenzthiazoline-6-sulfonic acid) + H2O; cofactor Cu2+; rate law Michaelis-Menten; recombinant; pH 4, 22 °C; concentration(unknown compound) 2.3e-06 M, concentration(2,2'-Azino-bis(3-ethylbenzthiazoline-6-sulfonic acid)) 0 to 0.01 M, kcat/Km(2,2'-Azino-bis(3-ethylbenzthiazoline-6-sulfonic acid)) 2.06e+04 M^-1 s^-1, Km(2,2'-Azino-bis(3-ethylbenzthiazoline-6-sulfonic acid)) 0.00036 M, kcat 7.383 s^-1
Streptomyces viridochromogenes: laccase (EC 1.10.3.2), J9S5G3. Source: Structural and functional characterization of two-domain laccase from Streptomyces viridochromogenes (PMID 25778839).
  - O2 + 2,2'-Azino-bis(3-ethylbenzthiazoline-6-sulfonic acid) => Oxidized 2,2'-azino-bis(3-ethylbenzthiazoline-6-sulfonic acid) + H2O; cofactor Cu2+; rate law Michaelis-Menten; recombinant; pH 4, 30 °C; kcat 8 ± 0.15 s^-1, Km(2,2'-Azino-bis(3-ethylbenzthiazoline-6-sulfonic acid)) 0.0003 ± 1e-05 M, concentration(2,2'-Azino-bis(3-ethylbenzthiazoline-6-sulfonic acid)) 0 to 0.001 M, kcat/Km(2,2'-Azino-bis(3-ethylbenzthiazoline-6-sulfonic acid)) 2.66e+04 M^-1 s^-1
  - O2 + 2,2'-Azino-bis(3-ethylbenzthiazoline-6-sulfonic acid) => H2O + Oxidized 2,2'-azino-bis(3-ethylbenzthiazoline-6-sulfonic acid); inhibited by Azide; cofactor Cu2+
  - 2,2'-Azino-bis(3-ethylbenzthiazoline-6-sulfonic acid) + O2 => Oxidized 2,2'-azino-bis(3-ethylbenzthiazoline-6-sulfonic acid) + H2O; inhibited by Sodium fluoride; cofactor Cu2+
Thermobaculum terrenum: laccase (EC 1.10.3.2), Tter_0532 (D1CEU4).
  - O2 + 2,2'-Azino-bis(3-ethylbenzthiazoline-6-sulfonic acid) => Oxidized 2,2'-azino-bis(3-ethylbenzthiazoline-6-sulfonic acid) + H2O; cofactor Cu2+; rate law Michaelis-Menten; recombinant; pH 4.5, 70 °C; concentration(2,2'-Azino-bis(3-ethylbenzthiazoline-6-sulfonic acid)) 0 to 0.008 M, Km(2,2'-Azino-bis(3-ethylbenzthiazoline-6-sulfonic acid)) 0.000844 ± 8.4e-05 M, kcat 2.133 ± 0.091 s^-1, kcat/Km(2,2'-Azino-bis(3-ethylbenzthiazoline-6-sulfonic acid)) 2500 ± 360 M^-1 s^-1
Thermothelomyces thermophilus: laccase (EC 1.10.3.2). Source: Comparison of different microbial laccases as tools for industrial uses (PMID 26844639).
  - O2 + 2,2'-Azino-bis(3-ethylbenzthiazoline-6-sulfonic acid) => Oxidized 2,2'-azino-bis(3-ethylbenzthiazoline-6-sulfonic acid) + H2O; rate law Michaelis-Menten; recombinant; pH 5, 25 °C; concentration(2,2'-Azino-bis(3-ethylbenzthiazoline-6-sulfonic acid)) 2e-06 to 0.001 M, Vmax 0.0002583 ± 8.333e-06 mol s^-1 g^-1, Km(2,2'-Azino-bis(3-ethylbenzthiazoline-6-sulfonic acid)) 9.9e-05 ± 2e-06 M, Vmax/Km(2,2'-Azino-bis(3-ethylbenzthiazoline-6-sulfonic acid)) 2.667 ± 0.1667 l g^-1 s^-1
Thermus sp.: laccase (EC 1.10.3.2), A0A0B0SEJ6. Source: A thermostable laccase from Thermus sp. 2.9 and its potential for delignification of Eucalyptus biomass (PMID 30756202).
  - O2 + 2,2'-Azino-bis(3-ethylbenzthiazoline-6-sulfonic acid) => Oxidized 2,2'-azino-bis(3-ethylbenzthiazoline-6-sulfonic acid) + H2O; cofactor Cu2+; rate law Michaelis-Menten; recombinant; pH 5, 60 °C; Km(2,2'-Azino-bis(3-ethylbenzthiazoline-6-sulfonic acid)) 0.00059 ± 8e-05 M, kcat 1 ± 0.04 s^-1, concentration(Cu2+) 0.001 M, kcat/Km(2,2'-Azino-bis(3-ethylbenzthiazoline-6-sulfonic acid)) 1700 ± 200 M^-1 s^-1, concentration(2,2'-Azino-bis(3-ethylbenzthiazoline-6-sulfonic acid)) 5e-05 to 0.006 M
Thermus thermophilus: laccase (EC 1.10.3.2), D2KMW3. Source: Expression, refolding, and characterization of a small laccase from Thermus thermophilus HJ6 (PMID 26073095).
  - O2 + 2,2'-Azino-bis(3-ethylbenzthiazoline-6-sulfonic acid) => H2O + Oxidized 2,2'-azino-bis(3-ethylbenzthiazoline-6-sulfonic acid); cofactor Cu2+; rate law Michaelis-Menten; recombinant; pH 4.5, 75 °C; kcat/Km(2,2'-Azino-bis(3-ethylbenzthiazoline-6-sulfonic acid)) 3020 M^-1 s^-1, Km(2,2'-Azino-bis(3-ethylbenzthiazoline-6-sulfonic acid)) 0.00049 M, kcat 1.48 s^-1
  - 2,2'-Azino-bis(3-ethylbenzthiazoline-6-sulfonic acid) + O2 => Oxidized 2,2'-azino-bis(3-ethylbenzthiazoline-6-sulfonic acid) + H2O; cofactor Cu2+
Thermus thermophilus: laccase (EC 1.10.3.2), F6DF14. Source: Overexpression of a novel thermostable and chloride-tolerant laccase from Thermus thermophilus SG0.5JP17-16 in Pichia pastoris and its application in synthetic dye decolorization (PMID 25790466).
  - O2 + 2,2'-Azino-bis(3-ethylbenzthiazoline-6-sulfonic acid) => Oxidized 2,2'-azino-bis(3-ethylbenzthiazoline-6-sulfonic acid) + H2O; cofactor Cu2+; rate law Michaelis-Menten; recombinant; pH 4.5, 90 °C; kcat/Km(2,2'-Azino-bis(3-ethylbenzthiazoline-6-sulfonic acid)) 1.1e+04 ± 1000 M^-1 s^-1, kcat 0.365 ± 0.012 s^-1, Km(2,2'-Azino-bis(3-ethylbenzthiazoline-6-sulfonic acid)) 3.6e-05 ± 3.4e-06 M, concentration(2,2'-Azino-bis(3-ethylbenzthiazoline-6-sulfonic acid)) 3.125e-05 to 0.0005 M, concentration(Cu2+) 1e-05 M
Thermus thermophilus: laccase (EC 1.10.3.2), Q4H436. Source: A hyperthermophilic laccase from Thermus thermophilus HB27 (PMID 15999224).
  - O2 + 2,2'-Azino-bis(3-ethylbenzthiazoline-6-sulfonic acid) => H2O + Oxidized 2,2'-azino-bis(3-ethylbenzthiazoline-6-sulfonic acid); cofactor Cu2+; rate law Michaelis-Menten; recombinant; pH 4.5, 90 °C; kcat 24.6 s^-1, Km(2,2'-Azino-bis(3-ethylbenzthiazoline-6-sulfonic acid)) 0.0009 M
Thermus thermophilus: laccase (EC 1.10.3.2), TT_C1370 (Q72HW2).
  - 2,2'-Azino-bis(3-ethylbenzthiazoline-6-sulfonic acid) + O2 => H2O + Oxidized 2,2'-azino-bis(3-ethylbenzthiazoline-6-sulfonic acid)
  - 2,2'-Azino-bis(3-ethylbenzthiazoline-6-sulfonic acid) + O2 => Oxidized 2,2'-azino-bis(3-ethylbenzthiazoline-6-sulfonic acid) + H2O; cofactor Cu2+
Thermus thermophilus: laccase (EC 1.10.3.2), TT_C1370 (Q72HW2).
  - O2 + 2,2'-Azino-bis(3-ethylbenzthiazoline-6-sulfonic acid) => H2O + Oxidized 2,2'-azino-bis(3-ethylbenzthiazoline-6-sulfonic acid); cofactor Cu2+; rate law Michaelis-Menten; recombinant; pH 4.5, 25 °C; specific enz. activity 3.65e-06 ± 3e-07 mol s^-1 g^-1, concentration(unknown compound) 0.01 mg/ml, Km(2,2'-Azino-bis(3-ethylbenzthiazoline-6-sulfonic acid)) 0.00103 ± 3e-05 M, concentration(Cu2+) 0.1 M, kcat/Km(2,2'-Azino-bis(3-ethylbenzthiazoline-6-sulfonic acid)) 35.33 ± 2.833 M^-1 s^-1
  - O2 + 2,2'-Azino-bis(3-ethylbenzthiazoline-6-sulfonic acid) => H2O + Oxidized 2,2'-azino-bis(3-ethylbenzthiazoline-6-sulfonic acid); cofactor Cu2+; rate law Michaelis-Menten; recombinant; pH 4.5, 61.5 °C; concentration(unknown compound) 0.01 mg/ml, Km(2,2'-Azino-bis(3-ethylbenzthiazoline-6-sulfonic acid)) 0.0003 ± 2e-05 M, kcat/Km(2,2'-Azino-bis(3-ethylbenzthiazoline-6-sulfonic acid)) 1163 ± 85 M^-1 s^-1, concentration(Cu2+) 0.1 M, specific enz. activity 6.6e-06 ± 3.333e-08 mol s^-1 g^-1
  - 2,2'-Azino-bis(3-ethylbenzthiazoline-6-sulfonic acid) + O2 => H2O + Oxidized 2,2'-azino-bis(3-ethylbenzthiazoline-6-sulfonic acid); cofactor Cu2+
  - 2,2'-Azino-bis(3-ethylbenzthiazoline-6-sulfonic acid) + O2 => Oxidized 2,2'-azino-bis(3-ethylbenzthiazoline-6-sulfonic acid) + H2O; cofactor Cu2+
Thermus thermophilus: laccase (EC 1.10.3.2), TT_C1370 (Q72HW2). Source: Electrochemical properties and temperature dependence of a recombinant laccase from Thermus thermophilus (PMID 21076916).
  - O2 + 2,2'-Azino-bis(3-ethylbenzthiazoline-6-sulfonic acid) => Oxidized 2,2'-azino-bis(3-ethylbenzthiazoline-6-sulfonic acid) + H2O; rate law Michaelis-Menten; recombinant; pH 4.5, 25 °C; Km(2,2'-Azino-bis(3-ethylbenzthiazoline-6-sulfonic acid)) 0.00088 ± 0.0001 M, kcat/Km(2,2'-Azino-bis(3-ethylbenzthiazoline-6-sulfonic acid)) 31 ± 0.6667 M^-1 s^-1, concentration(unknown compound) 0.01 mg/ml, specific enz. activity 5.333e-07 ± 6.667e-08 mol s^-1 g^-1
  - O2 + 2,2'-Azino-bis(3-ethylbenzthiazoline-6-sulfonic acid) => Oxidized 2,2'-azino-bis(3-ethylbenzthiazoline-6-sulfonic acid) + H2O; rate law Michaelis-Menten; recombinant; pH 4.5, 61.5 °C; concentration(unknown compound) 0.01 mg/ml, kcat/Km(2,2'-Azino-bis(3-ethylbenzthiazoline-6-sulfonic acid)) 251.7 ± 21.67 M^-1 s^-1, Km(2,2'-Azino-bis(3-ethylbenzthiazoline-6-sulfonic acid)) 0.00016 ± 2e-05 M, specific enz. activity 7.833e-07 ± 8.333e-08 mol s^-1 g^-1
  - 2,2'-Azino-bis(3-ethylbenzthiazoline-6-sulfonic acid) + O2 => Oxidized 2,2'-azino-bis(3-ethylbenzthiazoline-6-sulfonic acid) + H2O; cofactor Cu2+; rate law Michaelis-Menten; recombinant; pH 4.5, 25 °C; specific enz. activity 7.5e-07 ± 3.333e-08 mol s^-1 g^-1, concentration(Cu2+) 0.1 M, kcat/Km(2,2'-Azino-bis(3-ethylbenzthiazoline-6-sulfonic acid)) 35.33 ± 2.833 M^-1 s^-1, Km(2,2'-Azino-bis(3-ethylbenzthiazoline-6-sulfonic acid)) 0.00103 ± 3e-05 M, concentration(unknown compound) 0.01 mg/ml
  - 2,2'-Azino-bis(3-ethylbenzthiazoline-6-sulfonic acid) + O2 => H2O + Oxidized 2,2'-azino-bis(3-ethylbenzthiazoline-6-sulfonic acid); cofactor Cu2+; rate law Michaelis-Menten; recombinant; pH 4.5, 61.5 °C; kcat/Km(2,2'-Azino-bis(3-ethylbenzthiazoline-6-sulfonic acid)) 1163 ± 85 M^-1 s^-1, concentration(unknown compound) 0.01 mg/ml, concentration(Cu2+) 0.1 M, Km(2,2'-Azino-bis(3-ethylbenzthiazoline-6-sulfonic acid)) 0.0003 ± 2e-05 M, specific enz. activity 6.6e-06 ± 3.333e-08 mol s^-1 g^-1
  - 2,2'-Azino-bis(3-ethylbenzthiazoline-6-sulfonic acid) + O2 => Oxidized 2,2'-azino-bis(3-ethylbenzthiazoline-6-sulfonic acid) + H2O; rate law Michaelis-Menten; recombinant; pH 4.5, 20 °C; concentration(2,2'-Azino-bis(3-ethylbenzthiazoline-6-sulfonic acid)) 0.00025 to 0.0015 M, Km(2,2'-Azino-bis(3-ethylbenzthiazoline-6-sulfonic acid)) 0.0015 M
  - O2 + 2,2'-Azino-bis(3-ethylbenzthiazoline-6-sulfonic acid) => Oxidized 2,2'-azino-bis(3-ethylbenzthiazoline-6-sulfonic acid) + H2O; rate law Michaelis-Menten; recombinant; pH 4.5, 65 °C; Km(2,2'-Azino-bis(3-ethylbenzthiazoline-6-sulfonic acid)) 0.0019 M, concentration(2,2'-Azino-bis(3-ethylbenzthiazoline-6-sulfonic acid)) 0.00025 to 0.0015 M
Thermus thermophilus: laccase (EC 1.10.3.2), TT_C1370 (Q72HW2). Source: Characterization of a mildly alkalophilic and thermostable recombinant Thermus thermophilus laccase with applications in decolourization of dyes (PMID 29063287).
  - 2,2'-Azino-bis(3-ethylbenzthiazoline-6-sulfonic acid) + O2 => H2O + Oxidized 2,2'-azino-bis(3-ethylbenzthiazoline-6-sulfonic acid); rate law Michaelis-Menten; recombinant; pH 6, 60 °C; kcat 4.77 s^-1, concentration(2,2'-Azino-bis(3-ethylbenzthiazoline-6-sulfonic acid)) 0.00015 to 0.005 M, concentration(unknown compound) 1.2e-07 M, Vmax 7.167e-07 M s^-1, Km(2,2'-Azino-bis(3-ethylbenzthiazoline-6-sulfonic acid)) 0.0024 M
  - 2,2'-Azino-bis(3-ethylbenzthiazoline-6-sulfonic acid) + O2 => Oxidized 2,2'-azino-bis(3-ethylbenzthiazoline-6-sulfonic acid) + H2O; rate law Michaelis-Menten; recombinant; pH 6, 55 °C; concentration(unknown compound) 1.2e-07 M, concentration(2,2'-Azino-bis(3-ethylbenzthiazoline-6-sulfonic acid)) 0.00015 to 0.005 M, kcat 3.33 s^-1, Vmax 5e-07 M s^-1, Km(2,2'-Azino-bis(3-ethylbenzthiazoline-6-sulfonic acid)) 0.0038 M
  - O2 + 2,2'-Azino-bis(3-ethylbenzthiazoline-6-sulfonic acid) => Oxidized 2,2'-azino-bis(3-ethylbenzthiazoline-6-sulfonic acid) + H2O; rate law Michaelis-Menten; recombinant; pH 6, 50 °C; Km(2,2'-Azino-bis(3-ethylbenzthiazoline-6-sulfonic acid)) 0.0044 M, kcat 1.58 s^-1, concentration(2,2'-Azino-bis(3-ethylbenzthiazoline-6-sulfonic acid)) 0.00015 to 0.005 M, concentration(unknown compound) 1.2e-07 M, Vmax 2.333e-07 M s^-1
Thielavia sp.: laccase (EC 1.10.3.2). Source: Comparison of different microbial laccases as tools for industrial uses (PMID 26844639).
  - 2,2'-Azino-bis(3-ethylbenzthiazoline-6-sulfonic acid) + O2 => H2O + Oxidized 2,2'-azino-bis(3-ethylbenzthiazoline-6-sulfonic acid); rate law Michaelis-Menten; pH 5, 25 °C; Vmax/Km(2,2'-Azino-bis(3-ethylbenzthiazoline-6-sulfonic acid)) 8.833 ± 1.667 l g^-1 s^-1, Vmax 0.0001333 ± 5e-06 mol s^-1 g^-1, Km(2,2'-Azino-bis(3-ethylbenzthiazoline-6-sulfonic acid)) 1.5e-05 ± 3e-06 M, concentration(2,2'-Azino-bis(3-ethylbenzthiazoline-6-sulfonic acid)) 2e-06 to 0.001 M
Thioalkalivibrio sp.: laccase (EC 1.10.3.2). Source: Characterization of a novel high-pH-tolerant laccase-like multicopper oxidase and its sequence diversity in Thioalkalivibrio sp (PMID 26227413).
  - 2,2'-Azino-bis(3-ethylbenzthiazoline-6-sulfonic acid) + O2 => H2O + Oxidized 2,2'-azino-bis(3-ethylbenzthiazoline-6-sulfonic acid); rate law Michaelis-Menten; recombinant; pH 5, 22 °C; kcat/Km(2,2'-Azino-bis(3-ethylbenzthiazoline-6-sulfonic acid)) 475 M^-1 s^-1, Km(2,2'-Azino-bis(3-ethylbenzthiazoline-6-sulfonic acid)) 0.0046 ± 0.0011 M, kcat 2.158 ± 0.156 s^-1, concentration(2,2'-Azino-bis(3-ethylbenzthiazoline-6-sulfonic acid)) 1e-05 to 0.04 M, Vmax 0.025 ± 0.001667 mol/s
Trametes hirsuta: laccase (EC 1.10.3.2). Source: Purification and characterization of a thermostable laccase with unique oxidative characteristics from Trametes hirsuta (PMID 19221878).
  - O2 + 2,2'-Azino-bis(3-ethylbenzthiazoline-6-sulfonic acid) => Oxidized 2,2'-azino-bis(3-ethylbenzthiazoline-6-sulfonic acid) + H2O; pH 4.8, 25 °C; kcat 197 s^-1, concentration(2,2'-Azino-bis(3-ethylbenzthiazoline-6-sulfonic acid)) 0 to 0.001 M, Km(2,2'-Azino-bis(3-ethylbenzthiazoline-6-sulfonic acid)) 7e-05 M, kcat/Km(2,2'-Azino-bis(3-ethylbenzthiazoline-6-sulfonic acid)) 2.8e+06 M^-1 s^-1
Trametes polyzona: laccase (EC 1.10.3.2). Source: Substrate specificity of a new laccase from Trametes polyzona WRF03 (PMID 33537494).
  - 2,2'-Azino-bis(3-ethylbenzthiazoline-6-sulfonic acid) + O2 => H2O + Oxidized 2,2'-azino-bis(3-ethylbenzthiazoline-6-sulfonic acid); rate law Michaelis-Menten; pH 4.5, 30 °C; kcat/Km(2,2'-Azino-bis(3-ethylbenzthiazoline-6-sulfonic acid)) 181.5 M^-1 s^-1, Km(2,2'-Azino-bis(3-ethylbenzthiazoline-6-sulfonic acid)) 8.66e-06 M, kcat 1572 s^-1, Vmax 2.382e-05 mol/s
Trametes sp.: laccase (EC 1.10.3.2). Source: Purification and biochemical characterization of a new alkali-stable laccase from Trametes sp. isolated in Tunisia: role of the enzyme in olive mill waste water treatment (PMID 23712478).
  - O2 + 2,2'-Azino-bis(3-ethylbenzthiazoline-6-sulfonic acid) => H2O + Oxidized 2,2'-azino-bis(3-ethylbenzthiazoline-6-sulfonic acid); cofactor Cu2+; rate law Michaelis-Menten; pH 4, 22 °C; concentration(2,2'-Azino-bis(3-ethylbenzthiazoline-6-sulfonic acid)) 3.9e-05 to 0.005 M, kcat 4.687e+04 s^-1, kcat/Km(2,2'-Azino-bis(3-ethylbenzthiazoline-6-sulfonic acid)) 9.375e+08 M^-1 s^-1, Vmax 0.003546 mol s^-1 g^-1, Km(2,2'-Azino-bis(3-ethylbenzthiazoline-6-sulfonic acid)) 5e-05 M
Trametes sp.: laccase (EC 1.10.3.2). Source: Comparison of different microbial laccases as tools for industrial uses (PMID 26844639).
  - 2,2'-Azino-bis(3-ethylbenzthiazoline-6-sulfonic acid) + O2 => H2O + Oxidized 2,2'-azino-bis(3-ethylbenzthiazoline-6-sulfonic acid); rate law Michaelis-Menten; pH 5, 25 °C; Km(2,2'-Azino-bis(3-ethylbenzthiazoline-6-sulfonic acid)) 5.5e-05 ± 4e-06 M, Vmax/Km(2,2'-Azino-bis(3-ethylbenzthiazoline-6-sulfonic acid)) 0.03333 ± 0.001667 l g^-1 s^-1, concentration(2,2'-Azino-bis(3-ethylbenzthiazoline-6-sulfonic acid)) 2e-06 to 0.001 M, Vmax 1.667e-06 ± 1.667e-07 mol s^-1 g^-1
Trametes sp. C30: laccase (EC 1.10.3.2), lac3 (Q6TH77). Source: Characterization of C-terminally engineered laccases (PMID 24877646).
  - 2,2'-Azino-bis(3-ethylbenzthiazoline-6-sulfonic acid) + O2 => H2O + Oxidized 2,2'-azino-bis(3-ethylbenzthiazoline-6-sulfonic acid); cofactor Cu2+; rate law Michaelis-Menten; recombinant; pH 6, 30 °C; kcat/Km(2,2'-Azino-bis(3-ethylbenzthiazoline-6-sulfonic acid)) 2.7e+05 M^-1 s^-1, Km(2,2'-Azino-bis(3-ethylbenzthiazoline-6-sulfonic acid)) 0.002042 ± 0.000175 M, kcat 549 ± 26 s^-1
  - 2,2'-Azino-bis(3-ethylbenzthiazoline-6-sulfonic acid) + O2 => H2O + Oxidized 2,2'-azino-bis(3-ethylbenzthiazoline-6-sulfonic acid); cofactor Cu2+; rate law Michaelis-Menten; recombinant; pH 6, 30 °C; Km(2,2'-Azino-bis(3-ethylbenzthiazoline-6-sulfonic acid)) 0.000835 ± 4e-05 M, kcat/Km(2,2'-Azino-bis(3-ethylbenzthiazoline-6-sulfonic acid)) 5.3e+05 M^-1 s^-1, kcat 445 ± 8 s^-1
  - O2 + 2,2'-Azino-bis(3-ethylbenzthiazoline-6-sulfonic acid) => H2O + Oxidized 2,2'-azino-bis(3-ethylbenzthiazoline-6-sulfonic acid); cofactor Cu2+; rate law Michaelis-Menten; recombinant; pH 6, 30 °C; kcat/Km(2,2'-Azino-bis(3-ethylbenzthiazoline-6-sulfonic acid)) 2.4e+05 M^-1 s^-1, Km(2,2'-Azino-bis(3-ethylbenzthiazoline-6-sulfonic acid)) 0.000722 ± 2.7e-05 M, kcat 170 ± 2 s^-1
  - O2 + 2,2'-Azino-bis(3-ethylbenzthiazoline-6-sulfonic acid) => Oxidized 2,2'-azino-bis(3-ethylbenzthiazoline-6-sulfonic acid) + H2O; cofactor Cu2+
  - 2,2'-Azino-bis(3-ethylbenzthiazoline-6-sulfonic acid) + O2 => Oxidized 2,2'-azino-bis(3-ethylbenzthiazoline-6-sulfonic acid) + H2O; cofactor Cu2+
  - 2,2'-Azino-bis(3-ethylbenzthiazoline-6-sulfonic acid) + O2 => H2O + Oxidized 2,2'-azino-bis(3-ethylbenzthiazoline-6-sulfonic acid); cofactor Cu2+
Trametes sp. C30: laccase (EC 1.10.3.2), lac2 (Q8NID5). Source: Characterization of a low redox potential laccase from the basidiomycete C30 (PMID 12473107).
  - 2,2'-Azino-bis(3-ethylbenzthiazoline-6-sulfonic acid) + O2 => Oxidized 2,2'-azino-bis(3-ethylbenzthiazoline-6-sulfonic acid) + H2O; cofactor Cu2+; rate law Michaelis-Menten; pH 5.7, 30 °C; kcat/Km(2,2'-Azino-bis(3-ethylbenzthiazoline-6-sulfonic acid)) 1.333e+06 M^-1 s^-1, kcat 683.3 s^-1, Km(2,2'-Azino-bis(3-ethylbenzthiazoline-6-sulfonic acid)) 0.000536 M
Trametes sp. C30: laccase (EC 1.10.3.2), lac1 (Q9UVQ5). Source: Characterization of a low redox potential laccase from the basidiomycete C30 (PMID 12473107).
  - O2 + 2,2'-Azino-bis(3-ethylbenzthiazoline-6-sulfonic acid) => Oxidized 2,2'-azino-bis(3-ethylbenzthiazoline-6-sulfonic acid) + H2O; cofactor Cu2+; rate law Michaelis-Menten; pH 5, 30 °C; Km(2,2'-Azino-bis(3-ethylbenzthiazoline-6-sulfonic acid)) 1.07e-05 M, kcat/Km(2,2'-Azino-bis(3-ethylbenzthiazoline-6-sulfonic acid)) 5.167e+06 M^-1 s^-1, kcat 55.83 s^-1
  - O2 + 2,2'-Azino-bis(3-ethylbenzthiazoline-6-sulfonic acid) => Oxidized 2,2'-azino-bis(3-ethylbenzthiazoline-6-sulfonic acid) + H2O; cofactor Cu2+; rate law Michaelis-Menten; pH 5.7, 30 °C; Km(2,2'-Azino-bis(3-ethylbenzthiazoline-6-sulfonic acid)) 2.9e-06 M, kcat/Km(2,2'-Azino-bis(3-ethylbenzthiazoline-6-sulfonic acid)) 3.5e+06 M^-1 s^-1, kcat 10.17 s^-1
Trametes versicolor: laccase (EC 1.10.3.2). Source: Comparison of different microbial laccases as tools for industrial uses (PMID 26844639).
  - 2,2'-Azino-bis(3-ethylbenzthiazoline-6-sulfonic acid) + O2 => Oxidized 2,2'-azino-bis(3-ethylbenzthiazoline-6-sulfonic acid) + H2O; rate law Michaelis-Menten; pH 5, 25 °C; Km(2,2'-Azino-bis(3-ethylbenzthiazoline-6-sulfonic acid)) 3.2e-05 ± 3e-06 M, concentration(2,2'-Azino-bis(3-ethylbenzthiazoline-6-sulfonic acid)) 2e-06 to 0.001 M, Vmax/Km(2,2'-Azino-bis(3-ethylbenzthiazoline-6-sulfonic acid)) 7 ± 0.8333 l g^-1 s^-1, Vmax 0.0002183 ± 5e-06 mol s^-1 g^-1
  - O2 + 2,2'-Azino-bis(3-ethylbenzthiazoline-6-sulfonic acid) => H2O + Oxidized 2,2'-azino-bis(3-ethylbenzthiazoline-6-sulfonic acid); rate law Michaelis-Menten; pH 5, 25 °C; Km(2,2'-Azino-bis(3-ethylbenzthiazoline-6-sulfonic acid)) 4.1e-05 ± 9e-06 M, Vmax/Km(2,2'-Azino-bis(3-ethylbenzthiazoline-6-sulfonic acid)) 2.333 ± 0.5 l g^-1 s^-1, Vmax 9.333e-05 ± 8.333e-06 mol s^-1 g^-1, concentration(2,2'-Azino-bis(3-ethylbenzthiazoline-6-sulfonic acid)) 2e-06 to 0.001 M
Trametes versicolor: laccase (EC 1.10.3.2). Source: A first report on competitive inhibition of laccase enzyme by lignin degradation intermediates (PMID 31863277).
  - 2,2'-Azino-bis(3-ethylbenzthiazoline-6-sulfonic acid) + O2 => Oxidized 2,2'-azino-bis(3-ethylbenzthiazoline-6-sulfonic acid) + H2O; rate law Michaelis-Menten; pH 5, 22 °C; concentration(2,2'-Azino-bis(3-ethylbenzthiazoline-6-sulfonic acid)) 3e-05 to 0.0003 M, Km(2,2'-Azino-bis(3-ethylbenzthiazoline-6-sulfonic acid)) 7.54e-05 ± 2e-06 M, Vmax 9.834e-07 ± 1e-07 katal l^-1
  - O2 + 2,2'-Azino-bis(3-ethylbenzthiazoline-6-sulfonic acid) => H2O + Oxidized 2,2'-azino-bis(3-ethylbenzthiazoline-6-sulfonic acid); inhibited by Lignin; rate law Michaelis-Menten; pH 5, 22 °C; concentration(2,2'-Azino-bis(3-ethylbenzthiazoline-6-sulfonic acid)) 3e-05 to 0.0003 M, Km(2,2'-Azino-bis(3-ethylbenzthiazoline-6-sulfonic acid)) 0.049 ± 0.004 mg/ml, concentration(Lignin) 0.086 mg/ml
  - 2,2'-Azino-bis(3-ethylbenzthiazoline-6-sulfonic acid) + O2 => Oxidized 2,2'-azino-bis(3-ethylbenzthiazoline-6-sulfonic acid) + H2O; inhibited by Lignin; rate law Michaelis-Menten; pH 5, 22 °C; concentration(2,2'-Azino-bis(3-ethylbenzthiazoline-6-sulfonic acid)) 3e-05 to 0.0003 M, Km(2,2'-Azino-bis(3-ethylbenzthiazoline-6-sulfonic acid)) 0.051 ± 0.002 mg/ml, concentration(Lignin) 0.135 mg/ml
  - O2 + 2,2'-Azino-bis(3-ethylbenzthiazoline-6-sulfonic acid) => Oxidized 2,2'-azino-bis(3-ethylbenzthiazoline-6-sulfonic acid) + H2O; inhibited by Lignin; rate law Michaelis-Menten; pH 5, 22 °C; Km(2,2'-Azino-bis(3-ethylbenzthiazoline-6-sulfonic acid)) 0.06 ± 0.001 mg/ml, concentration(Lignin) 0.164 mg/ml, concentration(2,2'-Azino-bis(3-ethylbenzthiazoline-6-sulfonic acid)) 3e-05 to 0.0003 M
  - O2 + 2,2'-Azino-bis(3-ethylbenzthiazoline-6-sulfonic acid) => Oxidized 2,2'-azino-bis(3-ethylbenzthiazoline-6-sulfonic acid) + H2O; inhibited by Lignin; rate law Michaelis-Menten; pH 5, 22 °C; Km(2,2'-Azino-bis(3-ethylbenzthiazoline-6-sulfonic acid)) 0.064 ± 0.005 mg/ml, concentration(2,2'-Azino-bis(3-ethylbenzthiazoline-6-sulfonic acid)) 3e-05 to 0.0003 M, concentration(Lignin) 0.179 mg/ml
  - 2,2'-Azino-bis(3-ethylbenzthiazoline-6-sulfonic acid) + O2 => Oxidized 2,2'-azino-bis(3-ethylbenzthiazoline-6-sulfonic acid) + H2O; inhibited by Lignin; rate law Michaelis-Menten; pH 5, 22 °C; concentration(2,2'-Azino-bis(3-ethylbenzthiazoline-6-sulfonic acid)) 3e-05 to 0.0003 M, concentration(Lignin) 0.362 mg/ml, Km(2,2'-Azino-bis(3-ethylbenzthiazoline-6-sulfonic acid)) 0.084 ± 0.002 mg/ml
  - O2 + 2,2'-Azino-bis(3-ethylbenzthiazoline-6-sulfonic acid) => H2O + Oxidized 2,2'-azino-bis(3-ethylbenzthiazoline-6-sulfonic acid); inhibited by Lignin; rate law Michaelis-Menten; pH 5, 22 °C; Km(2,2'-Azino-bis(3-ethylbenzthiazoline-6-sulfonic acid)) 0.083 ± 0.002 mg/ml, concentration(2,2'-Azino-bis(3-ethylbenzthiazoline-6-sulfonic acid)) 3e-05 to 0.0003 M, concentration(Lignin) 0.379 mg/ml
  - 2,2'-Azino-bis(3-ethylbenzthiazoline-6-sulfonic acid) + O2 => H2O + Oxidized 2,2'-azino-bis(3-ethylbenzthiazoline-6-sulfonic acid); inhibited by Lignin; rate law Michaelis-Menten; pH 5, 22 °C; concentration(2,2'-Azino-bis(3-ethylbenzthiazoline-6-sulfonic acid)) 3e-05 to 0.0003 M, concentration(Lignin) 0.486 mg/ml, Km(2,2'-Azino-bis(3-ethylbenzthiazoline-6-sulfonic acid)) 0.116 ± 0.001 mg/ml
  - 2,2'-Azino-bis(3-ethylbenzthiazoline-6-sulfonic acid) + O2 => Oxidized 2,2'-azino-bis(3-ethylbenzthiazoline-6-sulfonic acid) + H2O; inhibited by Lignin; rate law Michaelis-Menten; pH 5, 22 °C; Km(2,2'-Azino-bis(3-ethylbenzthiazoline-6-sulfonic acid)) 0.169 ± 0.002 mg/ml, concentration(2,2'-Azino-bis(3-ethylbenzthiazoline-6-sulfonic acid)) 3e-05 to 0.0003 M, concentration(Lignin) 0.779 mg/ml
alpha proteobacterium Q-1: laccase (EC 1.10.3.2), cotA (I4DD88), I4DD90, cotA (I4DD88). Source: Iodide oxidation by a novel multicopper oxidase from the alphaproteobacterium strain Q-1 (PMID 22447601).
  - 2,2'-Azino-bis(3-ethylbenzthiazoline-6-sulfonic acid) + O2 => H2O + Oxidized 2,2'-azino-bis(3-ethylbenzthiazoline-6-sulfonic acid); cofactor Cu2+, Zn2+; rate law Michaelis-Menten; pH 5.5, 30 °C; Km(2,2'-Azino-bis(3-ethylbenzthiazoline-6-sulfonic acid)) 3.85e-06 M, kcat/Km(2,2'-Azino-bis(3-ethylbenzthiazoline-6-sulfonic acid)) 3.867e+06 M^-1 s^-1, kcat 14.93 s^-1
basidiomycete PM1: laccase (EC 1.10.3.2), Q12571. Source: Comparison of different microbial laccases as tools for industrial uses (PMID 26844639).
  - O2 + 2,2'-Azino-bis(3-ethylbenzthiazoline-6-sulfonic acid) => Oxidized 2,2'-azino-bis(3-ethylbenzthiazoline-6-sulfonic acid) + H2O; cofactor Cu2+; rate law Michaelis-Menten; recombinant; pH 5, 25 °C; concentration(2,2'-Azino-bis(3-ethylbenzthiazoline-6-sulfonic acid)) 2e-06 to 0.001 M, Vmax 5.333e-05 ± 5e-06 mol s^-1 g^-1, Vmax/Km(2,2'-Azino-bis(3-ethylbenzthiazoline-6-sulfonic acid)) 6 ± 1.167 l g^-1 s^-1, Km(2,2'-Azino-bis(3-ethylbenzthiazoline-6-sulfonic acid)) 9e-06 ± 1e-06 M
unknown prokaryotic organism: laccase (EC 1.10.3.2), A0A0H4CVT8. Source: Characterization of a Novel, Cold-Adapted, and Thermostable Laccase-Like Enzyme With High Tolerance for Organic Solvents and Salt and Potent Dye Decolorization Ability, Derived From a Marine Metagenomic Library (PMID 30568647).
  - O2 + 2,2'-Azino-bis(3-ethylbenzthiazoline-6-sulfonic acid) => H2O + Oxidized 2,2'-azino-bis(3-ethylbenzthiazoline-6-sulfonic acid); cofactor Cu2+; rate law Michaelis-Menten; recombinant; pH 7, 60 °C; specific enz. activity 0.0003803 mol s^-1 g^-1, kcat 34.39 s^-1, kcat/Km(2,2'-Azino-bis(3-ethylbenzthiazoline-6-sulfonic acid)) 1.6e+05 M^-1 s^-1, Km(2,2'-Azino-bis(3-ethylbenzthiazoline-6-sulfonic acid)) 0.00021 M
unknown prokaryotic organism: laccase (EC 1.10.3.2), C9E886. Source: Molecular cloning and characterization of a novel metagenome-derived multicopper oxidase with alkaline laccase activity and highly soluble expression (PMID 20358193).
  - O2 + 2,2'-Azino-bis(3-ethylbenzthiazoline-6-sulfonic acid) => Oxidized 2,2'-azino-bis(3-ethylbenzthiazoline-6-sulfonic acid) + H2O; cofactor Cu2+; rate law Michaelis-Menten; recombinant; pH 7.5, 55 °C; concentration(Cu2+) 0.001 M, kcat/Km(2,2'-Azino-bis(3-ethylbenzthiazoline-6-sulfonic acid)) 470 M^-1 s^-1, Km(2,2'-Azino-bis(3-ethylbenzthiazoline-6-sulfonic acid)) 9e-05 M, kcat 0.042 s^-1
unknown prokaryotic organism: laccase (EC 1.10.3.2), C9E886. Source: Improving the decolorization for textile dyes of a metagenome-derived alkaline laccase by directed evolution (PMID 21523474).
  - 2,2'-Azino-bis(3-ethylbenzthiazoline-6-sulfonic acid) + O2 => Oxidized 2,2'-azino-bis(3-ethylbenzthiazoline-6-sulfonic acid) + H2O; cofactor Cu2+; rate law Michaelis-Menten; recombinant; 60 °C; kcat/Km(2,2'-Azino-bis(3-ethylbenzthiazoline-6-sulfonic acid)) 460 M^-1 s^-1, Km(2,2'-Azino-bis(3-ethylbenzthiazoline-6-sulfonic acid)) 9.1e-05 ± 2.4e-06 M, specific enz. activity 2.5e-06 ± 8.333e-07 mol s^-1 g^-1, kcat 0.042 ± 0.002 s^-1
  - 2,2'-Azino-bis(3-ethylbenzthiazoline-6-sulfonic acid) + O2 => Oxidized 2,2'-azino-bis(3-ethylbenzthiazoline-6-sulfonic acid) + H2O; cofactor Cu2+
unknown prokaryotic organism: laccase (EC 1.10.3.2), pgeF (Q1EIR0). Source: Novel polyphenol oxidase mined from a metagenome expression library of bovine rumen: biochemical properties, structural analysis, and phylogenetic relationships (PMID 16740638).
  - O2 + 2,2'-Azino-bis(3-ethylbenzthiazoline-6-sulfonic acid) => Oxidized 2,2'-azino-bis(3-ethylbenzthiazoline-6-sulfonic acid) + H2O; rate law Michaelis-Menten; recombinant; pH 4.5, 40 °C; concentration(unknown compound) 1.4e-08 M, kcat 0.018 s^-1, Km(2,2'-Azino-bis(3-ethylbenzthiazoline-6-sulfonic acid)) 2.6e-05 M, concentration(2,2'-Azino-bis(3-ethylbenzthiazoline-6-sulfonic acid)) 0 to 0.001 M, kcat/Km(2,2'-Azino-bis(3-ethylbenzthiazoline-6-sulfonic acid)) 6.833e+05 M^-1 s^-1

Reaction: O2 + 2,2'-Azino-bis(3-ethylbenzthiazoline-6-sulfonic acid) <-> 2 H2O + Oxidized 2,2'-azino-bis(3-ethylbenzthiazoline-6-sulfonic acid) (SABIO-RK)